aclacinomycin-T 2-deoxy-L-fucose transferase
Rhea reaction RHEA:41568

Enzyme classification: EC 2.4.1.327, aclacinomycin-T 2-deoxy-L-fucose transferase
Equation: dTDP-2-deoxy-beta-L-fucose + aclacinomycin T = aclacinomycin S + dTDP + H(+)
Participants:
- dTDP-2-deoxy-beta-L-fucose [dTDP-2-deoxy-β-L-fucose(2−)]: CHEBI:78302; formula C16H24N2O14P2, charge -2; SMILES Cc1cn([C@H]2C[C@H](O)[C@@H](COP(=O)([O-])OP(=O)([O-])O[C@@H]3C[C@H](O)[C@H](O)[C@H](C)O3)O2)c(=O)[nH]c1=O
- aclacinomycin T [aclacinomycin T zwitterion]: CHEBI:77979; formula C30H35NO10, charge 0; SMILES CC[C@@]1(O)C[C@H](O[C@H]2C[C@H]([NH+](C)C)[C@H](O)[C@H](C)O2)c2c(cc3c(c2[O-])C(=O)c2c(O)cccc2C3=O)[C@H]1C(=O)OC
- aclacinomycin S [aclacinomycin S zwitterion]: CHEBI:78303; formula C36H45NO13, charge 0; SMILES CC[C@@]1(O)C[C@H](O[C@H]2C[C@H]([NH+](C)C)[C@H](O[C@H]3C[C@H](O)[C@H](O)[C@H](C)O3)[C@H](C)O2)c2c(cc3c(c2[O-])C(=O)c2c(O)cccc2C3=O)[C@H]1C(=O)OC
- dTDP [dTDP(3−)]: CHEBI:58369; formula C10H13N2O11P2, charge -3; SMILES Cc1cn([C@H]2C[C@H](O)[C@@H](COP(=O)([O-])OP(=O)([O-])[O-])O2)c(=O)[nH]c1=O
- H(+) [hydron]: CHEBI:15378; formula H, charge 1; SMILES [H+]
Reaction SMILES (left to right): CC1=CN([C@H]2C[C@H](O)[C@@H](COP(=O)([O-])OP(=O)([O-])O[C@@H]3C[C@H](O)[C@H](O)[C@H](C)O3)O2)C(=O)NC1=O.CC[C@@]1(O)C[C@H](O[C@H]2C[C@H]([NH+](C)C)[C@H](O)[C@H](C)O2)C2=C(/C=C3/C(=O)C4=C(C(=O)/C3=C/2[O-])C(O)=CC=C4)[C@H]1C(=O)OC>>CC[C@@]1(O)C[C@H](O[C@H]2C[C@H]([NH+](C)C)[C@H](O[C@H]3C[C@H](O)[C@H](O)[C@H](C)O3)[C@H](C)O2)C2=C(\[O-])C3=C(\C=C/2[C@H]1C(=O)OC)C(=O)C1=C(C3=O)C(O)=CC=C1.CC1=CN([C@H]2C[C@H](O)[C@@H](COP(=O)([O-])OP(=O)([O-])[O-])O2)C(=O)NC1=O.[H+]
Status: approved, chemically balanced.
Cross-references: MetaCyc RXN-14852; KEGG R09332

Enzymes curated in Swiss-Prot (1 proteins, 1 organisms):
- Streptomyces galilaeus: aknK, Aclacinomycin-T 2-deoxy-L-fucose transferase (Q9L555; experimental; PMID:15078101)

Literature: PMID:15078101
